Causal activity model. Organism: Mus musculus.

1. activity of Yy1 [direct assay: PMID 23942234]
   is causally upstream of or within, positive effect (+) step 2 (gene expression) [direct assay: PMID 23942234] (YY1 acts as an activator for many loci)
2. gene expression
   input: MGI:5504039 [PMID 23942234]
3. activity of MGI:5504039 [direct assay: PMID 23942234]
   is causally upstream of or within, positive effect (+) muscle cell differentiation [direct assay: PMID 23942234]
4. activity of MGI:5504039 [direct assay: PMID 23942234]
   is causally upstream of or within step 5 (gene expression) [direct assay: PMID 23942234]
5. gene expression
   input: MGI:3629941 [PMID 23942234]
6. activity of MGI:3629941 [direct assay: PMID 23942234]
   is causally upstream of or within step 7 (gene expression) [direct assay: PMID 23942234]
7. gene expression
   input: Wnt7b [PMID 23942234]
8. activity of MGI:5504039 [direct assay: PMID 23942234]
   occurs in: cytoplasm [PMID 23942234]
9. activity of MGI:5504039 [mutant phenotype: PMID 25573853]
   is causally upstream of or within skeletal muscle tissue regeneration [mutant phenotype: PMID 25573853]
10. activity of MGI:5504039 [direct assay: PMID 23942234]
   occurs in: nucleus [PMID 23942234]
11. sequence-specific DNA binding, enabled by Yy1 [direct assay: PMID 23942234]
12. DNA binding, enabled by Ezh2 [direct assay: PMID 23942234]

Gene products: Ezh2, MGI:3629941, MGI:5504039, Wnt7b, Yy1

Model: Yam1 Yy1 PMID:23942234